Dysadherin: a new player in cancer progression
Dysadherin: a new player in cancer progression. Jeong-Seok Nam, et al. Cancer Lett. ;255(2):161-169. PMC2094007, F1

A. Primary sequence and domain structure for human dysadherin. Dysadherin is a single-pass transmembrane protein of 178 amino acids, with a long extracellular domain, a transmembrane domain and a short cytoplasmic tail. The highest conservation between FXYD family members lies in the region of the FXYD motif and the transmembrane domain. Residues that are absolutely conserved between all family members are shown in red. The extracellular domain is heavily and heterogeneously glycosylated, carrying up to 30KDa of O-linked carbohydrate in some tumor cells. B. Model for dysadherin action. Dysadherin predominantly resides in the plasma membrane. There is convincing evidence that dysadherin can reduce cell-cell adhesion by blocking expression of E-cadherin at a post-transcriptional level, and/or by down-regulating the association of E-cadherin with the actin cytoskeleton. Dysadherin can also affect invasion and metastasis by E-cadherin-independent mechanisms. One such mechanism involves upregulating expression of the chemokine CCL2, which then exerts autocrine and paracrine tumor-promoting effects in the tumor bed. The detailed molecular mechanisms that couple dysadherin expression to down-stream events that promote tumor progression are currently not known. However, dysadherin expression is associated with enhanced activity of the NFκB pathway in a breast cancer model system. In non-transformed cells, dysadherin interacts with and modulates the activity of the Na+,K+-ATPase. It remains to be determined whether this interaction occurs in tumor cells or what the functional consequences may be. Finally, it is likely that dysadherin also regulates the activity of additional downstream effector molecules (indicated by X) that have yet to be identified.
